Straboviridae RNA ligase 2
KEGG ortholog K18962
Symbol: rnlB
EC: 6.5.1.3

[Functional classification]
- KEGG Orthology (KO) > Brite Hierarchies > Viral protein families > Viral proteins
- Enzymes > 6. Ligases > 6.5  Forming phosphoric-ester bonds > 6.5.1  Ligases that form phosphoric-ester bonds (only sub-subclass identified to date) > 6.5.1.3  RNA ligase (ATP)
- Viral proteins > dsDNA viruses (phages) > Escherichia phage

[Cross-references]
- GO: 0003972

[References]
- Bullard DR and Bowater RP. Direct comparison of nick-joining activity of the nucleic acid ligases from bacteriophage T4. Biochem J 398:135-44 (2006) PMID:16671895
